Uqcc1 (MGI:MGI:1929472)
GO-CAM causal activity model. Organism: Mus musculus.

Annotated activities:
- Uqcc1 has no recorded molecular function [no data found: GO_REF:0000015]
Other statements:
- Uqcc1 (located in cytoplasmic vesicle) [direct assay: PMID 11118897]
- Uqcc1 (located in mitochondrion) [high throughput direct assay: PMID 18614015]